Complex: U5 small nuclear ribonucleoprotein complete complex
Organism: Homo sapiens
Complex Portal accession: CPX-26421
Also called: U5 snRNP complex
Assembly: Heteropentadecamer

Small nuclear RNA (snRNA) containing complex, involved in mRNA splicing. This complex and the U6 snRNP, CPX-26415 are the two components of the catalytic core part of the pre-B spliceosomal complex. The spliceosome executes pre-mRNA splicing through a highly dynamic series of compositional and conformational transitions encompassing assembly, activation, catalysis and disassembly of a highly dynamic structure, involving the binding and release of the small nuclear RNAs (snRNA) and protein factors which remove intronic sequence from pre-mRNA. Spliceosome stages are characterized as E, A, B and remodelling of the pre-catalytic spliceosome (B complex) into the activated spliceosome (Bact complex) and subsequently, the catalytically activated spliceosome (B* complex) to carry out two RNA-catalysed transesterification reactions that lead to intron removal and splicing together of the flanking exon sequences.

Properties: The U5 snRNP is a precursor of the U4/U6.U5 tri-snRNP, and U5 snRNP's architecture is thought to closely resemble that of the U5 snRNP captured within the tri-snRNP. Interestingly, CD2BP2, a trademark of the U5 snRNP, is absent from the mature tri-snRNP but the direct interaction between CD2BP2 and PRPF6 and PRPF6's prerecruitment by CD2BP2 to U5 snRNP suggests CD2BP2 works to enhance the efficiency of the tri-snRNP formation.

Gene Ontology: mRNA splicing, via spliceosome (GO:0000398); U5 snRNP (GO:0005682); spliceosomal complex (GO:0005681)

Components:
- SNRNP200 (U5 small nuclear ribonucleoprotein 200 kDa helicase, UniProt O75643), 1 copy
- PRPF6 (Pre-mRNA-processing factor 6, UniProt O94906), 1 copy
- CD2BP2 (CD2 antigen cytoplasmic tail-binding protein 2, UniProt O95400), 1 copy
- SNRPB (Small nuclear ribonucleoprotein-associated proteins B and B', UniProt P14678), 1 copy
- SNRPE (Small nuclear ribonucleoprotein E, UniProt P62304), 1 copy
- SNRPF (Small nuclear ribonucleoprotein F, UniProt P62306), 1 copy
- SNRPG (Small nuclear ribonucleoprotein G, UniProt P62308), 1 copy
- SNRPD1 (Small nuclear ribonucleoprotein Sm D1, UniProt P62314), 1 copy
- SNRPD2 (Small nuclear ribonucleoprotein Sm D2, UniProt P62316), 1 copy
- SNRPD3 (Small nuclear ribonucleoprotein Sm D3, UniProt P62318), 1 copy
- EFTUD2 (116 kDa U5 small nuclear ribonucleoprotein component, UniProt Q15029), 1 copy
- PRPF8 (Pre-mRNA-processing-splicing factor 8, UniProt Q6P2Q9), 1 copy
- SNRNP40 (U5 small nuclear ribonucleoprotein 40 kDa protein, UniProt Q96DI7), 1 copy
- DDX23 (Probable ATP-dependent RNA helicase DDX23, UniProt Q9BUQ8), 1 copy
- RNA URS000075BAAE_9606, 1 copy

PDB structures: 8Q91
EMDB maps: EMD-19041, EMD-18267
Evidence: physical interaction evidence used in manual assertion (ECO:0000353); wwpdb:8RC0
References: PMID 35188580, PMID 38467877, PMID 34131137